Hierarchy: Bacterial Motility Proteins
KEGG BRITE hierarchy ko02035

## Flagellar system
Chemotaxis proteins
  Two component system proteins
    K03407 cheA; two-component system, chemotaxis family, sensor kinase CheA [EC:2.7.13.3]
    K03408 cheW; purine-binding chemotaxis protein CheW
    K03409 cheX; chemotaxis protein CheX
    K03410 cheC; chemotaxis protein CheC
    K03411 cheD; chemotaxis protein CheD [EC:3.5.1.44]
    K00575 cheR; chemotaxis protein methyltransferase CheR [EC:2.1.1.80]
    K03412 cheB; two-component system, chemotaxis family, protein-glutamate methylesterase/glutaminase [EC:3.1.1.61 3.5.1.44]
    K13924 cheBR; two-component system, chemotaxis family, CheB/CheR fusion protein [EC:2.1.1.80 3.1.1.61]
    K03413 cheY; two-component system, chemotaxis family, chemotaxis protein CheY
    K03414 cheZ; chemotaxis protein CheZ
    K03415 cheV; two-component system, chemotaxis family, chemotaxis protein CheV
  MCPs
    K03406 mcp; methyl-accepting chemotaxis protein
    K05874 tsr; methyl-accepting chemotaxis protein I, serine sensor receptor
    K05875 tar; methyl-accepting chemotaxis protein II, aspartate sensor receptor
    K05876 trg; methyl-accepting chemotaxis protein III, ribose and galactose sensor receptor
    K05877 tap; methyl-accepting chemotaxis protein IV, peptide sensor receptor
    K03776 aer; aerotaxis receptor
    K06595 hemAT; heam-based aerotactic trancducer
Flagellar assembly proteins
  Type-III secretion
    K02411 fliH; flagellar assembly protein FliH
    K02412 fliI; flagellum-specific ATP synthase [EC:7.4.2.8]
    K02413 fliJ; flagellar protein FliJ
    K02418 fliO, fliZ; flagellar protein FliO/FliZ
    K02419 fliP; flagellar biosynthesis protein FliP
    K02420 fliQ; flagellar biosynthesis protein FliQ
    K02421 fliR; flagellar biosynthesis protein FliR
    K13820 fliR-flhB; flagellar biosynthesis protein FliR/FlhB
    K02400 flhA; flagellar biosynthesis protein FlhA
    K02401 flhB; flagellar biosynthesis protein FlhB
    K03516 flhE; flagellar protein FlhE
  C ring
    K02410 fliG; flagellar motor switch protein FliG
    K02416 fliM; flagellar motor switch protein FliM
    K02417 fliN; flagellar motor switch protein FliN
  M, S, P and L rings
    K02409 fliF; flagellar M-ring protein FliF
    K02394 flgI; flagellar P-ring protein FlgI
    K02386 flgA; flagellar basal body P-ring formation protein FlgA
    K02393 flgH; flagellar L-ring protein FlgH
    K02415 fliL; flagellar protein FliL
  Rod and hook
    K02408 fliE; flagellar hook-basal body complex protein FliE
    K02414 fliK; flagellar hook-length control protein FliK
    K02387 flgB; flagellar basal-body rod protein FlgB
    K02388 flgC; flagellar basal-body rod protein FlgC
    K02389 flgD; flagellar basal-body rod modification protein FlgD
    K02391 flgF; flagellar basal-body rod protein FlgF
    K02392 flgG; flagellar basal-body rod protein FlgG
    K02395 flgJ; peptidoglycan hydrolase FlgJ
    K02390 flgE; flagellar hook protein FlgE
    K02396 flgK; flagellar hook-associated protein 1
    K02397 flgL; flagellar hook-associated protein 3 FlgL
    K02399 flgN; flagellar biosynthesis protein FlgN
  H and T rings
    K24343 flgT; flagellar H-ring protein FlgT
    K24344 flgO; flagellar H-ring protein FlgO
    K09860 flgP; outer membrane protein FlgP
    K24346 flgQ; flagellar motility protein FlgQ
    K21217 motX; sodium-type polar flagellar protein MotX
    K21218 motY; sodium-type flagellar protein MotY
  Filament
    K18475 fliB; lysine-N-methylase [EC:2.1.1.-]
    K02406 fliC, hag; flagellin
    K02407 fliD; flagellar hook-associated protein 2
    K02422 fliS; flagellar secretion chaperone FliS
    K02423 fliT; flagellar protein FliT
  Stator
    K02403 flhD; flagellar transcriptional activator FlhD
    K02402 flhC; flagellar transcriptional activator FlhC
    K02405 fliA, whiG; RNA polymerase sigma factor FliA
    K02556 motA; chemotaxis protein MotA
    K02557 motB; chemotaxis protein MotB
    K10564 motC; chemotaxis protein MotC
    K10565 motD; chemotaxis protein MotD
  Others
    K10941 flrA, fleQ, flaK; sigma-54 dependent transcriptional regulator, flagellar regulatory protein
    K10942 flrB, fleS, flaL; two-component system, sensor histidine kinase FlrB [EC:2.7.13.3]
    K10943 flrC, fleR, flaM; two-component system, response regulator FlrC
    K02424 tcyA, tcyJ, fliY; L-cystine transport system substrate-binding protein
    K02425 fliZ; regulator of sigma S factor FliZ
    K13626 fliW; flagellar assembly factor FliW
    K02398 flgM; negative regulator of flagellin synthesis FlgM
    K06602 flaF; flagellar biosynthesis activator protein FlaF
    K06603 flaG; flagellar protein FlaG
    K06604 flaI; flagellar protein FlaI
    K02382 flbA; flagellar protein FlbA
    K02383 flbB; flagellar protein FlbB
    K02384 flbC; flagellar protein FlbC
    K02385 flbD; flagellar protein FlbD
    K06601 flbT; flagellar biosynthesis repressor protein FlbT
    K02404 flhF; flagellar biosynthesis protein FlhF
    K04562 flhG, fleN; flagellar biosynthesis protein FlhG
Archaeal flagellar assembly proteins
  K07324 flaA; archaeal flagellin FlaA
  K07325 flaB, flgA; archaeal flagellin FlaB
  K07822 flaC; archaeal flagellar protein FlaC
  K07327 flaD; archaeal flagellar protein FlaD
  K07328 flaE; archaeal flagellar protein FlaE
  K23986 flaCE; archaeal flagellar protein FlaCE
  K07329 flaF; archaeal flagellar protein FlaF
  K07330 flaG; archaeal flagellar protein FlaG
  K07331 flaH; archaeal flagellar protein FlaH
  K07332 flaI; archaeal flagellar protein FlaI
  K07333 flaJ; archaeal flagellar protein FlaJ
  K07991 flaK; archaeal preflagellin peptidase FlaK [EC:3.4.23.52]

## Pilus system
Twitching motility proteins
  K02657 pilG; twitching motility two-component system response regulator PilG
  K02658 pilH; twitching motility two-component system response regulator PilH
  K02659 pilI; twitching motility protein PilI
  K02660 pilJ; twitching motility protein PilJ
  K02661 pilK; type IV pilus assembly protein PilK
  K06596 chpA; chemosensory pili system protein ChpA (sensor histidine kinase/response regulator)
  K02667 pilR, pehR; two-component system, NtrC family, response regulator PilR
  K02668 pilS, pehS; two-component system, NtrC family, sensor histidine kinase PilS [EC:2.7.13.3]
  K02669 pilT; twitching motility protein PilT
  K02670 pilU; twitching motility protein PilU
Chemosensory pili system proteins
  K06596 chpA; chemosensory pili system protein ChpA (sensor histidine kinase/response regulator)
  K06597 chpB; chemosensory pili system protein ChpB (putative protein-glutamate methylesterase)
  K06598 chpC; chemosensory pili system protein ChpC
  K06599 chpD; AraC family transcriptional regulator, chemosensory pili system protein ChpD
  K06600 chpE; chemosensory pili system protein ChpE
Positive phototactic motility proteins
  K11522 pixG; two-component system, chemotaxis family, response regulator PixG
  K11523 pixH; two-component system, chemotaxis family, response regulator PixH
  K11524 pixI; positive phototaxis protein PixI
  K11525 pixJ; methyl-accepting chemotaxis protein PixJ
  K11526 pixL; two-component system, chemotaxis family, sensor histidine kinase and response regulator PixL
Pilus assembly proteins
  K02650 pilA; type IV pilus assembly protein PilA
  K02652 pilB; type IV pilus assembly protein PilB
  K02653 pilC; type IV pilus assembly protein PilC
  K02654 pilD, pppA; leader peptidase (prepilin peptidase) / N-methyltransferase [EC:3.4.23.43 2.1.1.-]
  K02656 pilF; type IV pilus assembly protein PilF
  K02666 pilQ; type IV pilus assembly protein PilQ
  K02665 pilP; type IV pilus assembly protein PilP
  K02664 pilO; type IV pilus assembly protein PilO
  K23985 pilOP; type IV pilus assembly protein PilOP
  K02663 pilN; type IV pilus assembly protein PilN
  K02662 pilM; type IV pilus assembly protein PilM
  K02676 pilZ; type IV pilus assembly protein PilZ
  K02671 pilV; type IV pilus assembly protein PilV
  K02672 pilW; type IV pilus assembly protein PilW
  K02673 pilX; type IV pilus assembly protein PilX
  K02674 pilY1; type IV pilus assembly protein PilY1
  K02675 pilY2; type IV pilus assembly protein PilY2
  K02655 pilE; type IV pilus assembly protein PilE
  K02651 flp, pilA; pilus assembly protein Flp/PilA
  K02278 cpaA, tadV; prepilin peptidase CpaA [EC:3.4.23.43]
  K02279 cpaB, rcpC; pilus assembly protein CpaB
  K02280 cpaC, rcpA; pilus assembly protein CpaC
  K02281 cpaD; pilus assembly protein CpaD
  K02282 cpaE, tadZ; pilus assembly protein CpaE
  K02283 cpaF, tadA; pilus assembly protein CpaF [EC:7.4.2.8]
Fimbrial proteins
  K07345 fimA; major type 1 subunit fimbrin (pilin)
  K07346 fimC; fimbrial chaperone protein
  K07347 fimD, fimC, mrkC, htrE, cssD; outer membrane usher protein
  K07348 fimF; minor fimbrial subunit
  K07349 fimG; minor fimbrial subunit
  K07350 fimH; minor fimbrial subunit
  K07351 fimI; fimbrial protein
  K07352 sfmA; type 1 fimbrial protein
  K07353 sfmC; fimbrial chaperone protein
  K07354 sfmD; outer membrane usher protein
  K07355 sfmF; fimbrial-like protein
  K07356 sfmH; fimbrial protein
  K27078 cupE; spore coat protein U domain-containing protein, fimbrial subunit CupE1/2/3/6
